Regulon: STP2 regulon (part 6 of 6)
Species: Candida albicans SC5314
Database: YEASTRACT+
Systematic name: C1_13350W_A
Product: Stp2p
Targets: 6019 genes: 0 with DNA binding evidence, 6019 with expression evidence, 0 with both
Sign: positive means that the factor raises the gene's expression

CR_04330W_A, CR_04370W_A, CR_04500C_A, CR_04560C_A, CR_04600W_A, CR_04610C_A, CR_04710W_A, CR_04750W_A, CR_04820W_A, CR_04920W_A, CR_04940W_A, CR_05140W_A, CR_05330W_A, CR_05550C_A, CR_05560W_A, CR_05580C_A, CR_05640C_A, CR_05750W_A, CR_05770W_A, CR_05800C_A, VPS75, CR_05900W_A, CR_05910W_A, CR_06020W_A, CR_06040W_A,
CR_06060W_A, CR_06140W_A, CR_06190C_A, CR_06200C_A, CR_06210C_A, CR_06220C_A, CR_06230W_A, CR_06310W_A, CR_06330C_A, CR_06450W_A, CR_06500C_A, CR_06510W_A, CR_06550C_A, CR_06570C_A, CR_06580W_A, CR_06630W_A, CR_06680C_A, CR_06770C_A, CR_06790C_A, CR_06840W_A, CR_06850C_A, CR_06970C_A, CR_07020W_A, CR_07030C_A, CR_07080W_A,
CR_07200W_A, CR_07300W_A, CR_07310W_A, SMB1, FUN30, CR_07670W_A, CR_07740W_A, DBP6, CR_07820W_A, CR_07830C_A, CR_07940W_A, CR_08000C_A, CR_08080W_A, CR_08110W_A, CR_08140W_A, CR_08170C_A, CR_08280W_A, CR_08310C_A, CR_08330W_A, CR_08410W_A, CR_08470W_A, CR_08480C_A, CR_08500W_A, CR_08520C_A, CR_08580C_A,
CR_08590W_A, CR_08620C_A, CR_08670C_A, CR_08680C_A, CR_08720W_A, CR_08830W_A, CR_08880C_A, CR_08940W_A, CR_09010C_A, CR_09100C_A, CR_09460C_A, CR_09610C_A, CR_09640C_A, CR_09660W_A, CR_09740W_A, CR_09800C_A, CR_09830W_A, CR_09940W_A, CR_10000C_A, CR_10120C_A, CR_10260W_A, CR_10310W_A, PPP1, CR_10400W_A, CR_10410C_A,
CR_10430C_A, CR_10440W_A, CR_10460W_A, CR_10470C_A, BPL1, CR_10630W_A, CR_10640W_A, CR_10730C_A, CSM1, CR_10750C_A, CR_10760C_A, SMD1, CR_10830C_A, CSH1, CSI2, CST5, CTA2, CTA24, CTA26, CTA4, CTA7, CTF8, CTN1, CTP1, CTR1,
CUP2, CUP9, CWC22, CYB2, CYC3, CYS3, CYS4, CYT2, CZF1, DAC1, DAD4, DAG7, DAL1, DAL5, DAL52, DAL7, DAL8, DAL81, DAL9, DAM1, DAO2, DBP2, DBP3, DBP7, DBP8,
DBR1, DCR1, DED1, DED81, DEF1, DEM1, DFR1, DIM1, DIP2, DLD1, DLH1, DNA2, DOG1, DOT4, DOT6, DPM2, DPM3, DQD1, DRE2, DRG1, DRS1, DSE1, DUN1, DUO1, DUR1,2,
DUR3, DUR4, DUS4, EAF3, EAF6, EAP1, EBP7, ECM1, ECM15, ECM17, ECM22, ECM3, ECM331, ECM42, EDC3, EFB1, EFH1, EFT2, EHT1, EIF4E, ELA1, ELF1, ELP3, EMC9, ENA2,
ENA21, ENG1, ENP1, ENP2, ERB1, ERF1, ERG11, ERG2, ERG25, ERG3, ERG5, ERG6, ESS1, EST1, EXO1, FAA2, FAD3, FAL1, FAT1, FAV3, FCA1, FCY2, FCY21, FCY23, FCY24,
FEN1, FET3, FET31, FET33, FET34, FET99, FGR10, FGR14, FGR16, FGR17, FGR22, FGR23, FGR27, FGR28, FGR39, FGR41, FGR42, FGR50, FHL1, FIG1, FLC1, FLC3, FLO8, FLO9, FLU1,
FMO1, FRE10, FRE9, FRP3, FRP5, FRP6, FRS1, FRS2, FTR1, FTR2, FUN12, FUR1, FYV5, GAL1, GAL102, GAL4, GAL7, GAP4, GAP5, GAR1, GCD1, GCD11, GCD2, GCD6, GCD7,
GCN3, GCN4, GCR3, GCS1, GDA1, GDH3, GDS1, GDT1, GIR2, GIS2, GLE1, GLE2, GLN1, GLN3, GLN4, GLO2, GOA1, GPD1, GPD2, GPT1, GRF10, GRP1, GRS1, GRX1, GSC1,
GSL1, GSP1, GST2, GST3, GTT1, GTT13, GUA1, GUK1, GUT2, GYP8, GZF3, HAK1, HAL9, HAM1, HAP2, HAP31, HAP5, HAS1, HAT2, HBR1, HBR3, HCA4, HCM1, HEM1, HEM3,
HET1, HEX1, HFL1, HFL2, HGH1, HGT12, HGT14, HGT2, HGT7, HGT8, HGT9, HHF1, HHF22, HHO1, HHT2, HHT21, HIS1, HIS3, HIS4, HIS5, HIS7, HIT1, HMI1, HMT1, BIO5,
HNT2, HOM2, HOM3, HOM6, HPT1, HRR25, HSP12, HST3, HST6, HSX11, HTA1, HTA2, HTA3, HTB1, HTS1, HUT1, HXK2, HXT5, HYR3, HYR4, HYS2, IDH1, IDH2, IDI1, IDP1,
IFA14, IFD6, IFE1, IFF11, IFF3, IFF6, IFF8, IFF9, IFG3, IFH1, IFM3, IFR1, ILS1, ILV1, ILV2, ILV3, ILV5, ILV6, IME2, IMH3, IMP1, IMP2, IMP4, INT1, IPK1,
IPT1, ISU1, ISW2, ISY1, JEN1, JIP5, KAR4, KAR5, KCH1, KCS1, KNS1, KRE1, KRE30, KRE6, KRR1, KRS1, KTI11, KTI12, KTR4, LAC1, LAP3, LAS1, LEA1, LEU3, LEU4,
LEU42, LHP1, LIG1, LIP1, LIP10, LIP4, LIP5, LIP8, LIP9, LSM6, LTP1, LTV1, LYS1, LYS12, LYS14, LYS2, LYS21, LYS22, LYS4, LYS9, MAC1, MAK16, MAK21, MAK5, MAS2,
MCM3, MDL2, MDM10, MDN1, MDR1, MEC3, MED19, MED20, MED8, MEF2, MEP1, MES1, MEU1, MEX67, MFG1, MIG1, MIH1, MIS12, MIT1, MLH3, MLT1, MNN1, MNN11, MNN15, MNN22,
MNN23, MNN4, MNN45, MNT2, MNT3, MOB1, MOH1, MP65, MPP10, C5_01700W_A, MRP17, MRP2, MRPL3, MRR1, MRS4, MRT4, MRV1, MRV2, MRV8, MSN4, MSS116, MSU1, MSW1, MTG1, MTG2,
MTLA1, MTO1, MTR10, MTR2, MUM2, MUP1, NAB3, NAG1, NAG3, NAG4, NAM7, NAN1, NAP1, NAR1, NBP2, NBP35, NCB2, NCE103, NCS2, NDT80, NEP1, NHP2, NHP6A, NIP1, NIP7,
NIT3, NMA111, NMD3, NMD5, NOC2, NOC4, NOG1, NOG2, NOP1, NOP10, NOP13, NOP14, NOP15, NOP4, NOP5, NOP6, NOP8, NOT3, NPL3, NRG1, NRP1, NSA1, NSA2, NTF2, NTG1,
NUF2, NUP, NUP188, NUP49, NUP82, NUP84, NUP85, OAC1, OBPA, OBPALPHA, OCA1, OFD1, OLE2, OP4, OPT1, OPT2, OPT3, OPT8, OPY2, ORC4, OYE2, OYE32, PAD1, PAM16, PAM18,
PAN3, PAP1, PAPALPHA, PBP2, PBR1, PCL1, PCL2, PCL5, PDE1, PDE2, PEA2, PEL1, PEP12, PES1, PET127, PET9, PFK1, PGA13, PGA14, PGA15, PGA17, PGA25, PGA27, PGA28, PGA30,
PGA34, PGA38, PGA41, PGA42, PGA43, PGA46, PGA52, PGA55, PGA56, PGA57, PGA59, PGA6, PGA60, PGA62, PHO84, PHO87, PHR3, PIF1, PIKA, PIR1, PLB2, PLB4.5, PLC2, PMA1, PMI1,
PNC1, PNG2, POL5, POL93, POM152, POP2, POP3, POP4, POX1, POX18, PPR1, PPT2, PPZ1, PRN3, PRO1, PRO2, PRP22, PRP3, PRP39, PRP42, PRP45, PRP5, PRP8, PRS1, PRS5,
PRT1, PRY1, PSF2, PSF3, PSO2, PST2, PTC2, PTC8, PTH1, PTH2, PTK2, PTP1, PUS4, PUS7, PUT3, PWP1, PWP2, PYC2, PZF1, QCR7, QDR1, QDR2, QDR3, RAD10, RAD18,
RAD23, RAD32, RAD51, RAD52, RAS2, RAT1, RAV2, RBE1, RBF1, RBR1, RBR3, RBT7, RCA1, RFC3, RCH1, RCL1, RCN1, RCY1, REI1, RER2, REX2, REX3, RFC4, RFG1, RGS2,
RHB1, RHD1, RHD2, RHR2, RIA1, RIM2, RIM21, RIM8, RIM9, RIO2, RIT1, RIX7, RLI1, RLM1, RLP24, RMP1, RMS1, RMT2, RNH1, RNR22, RNR3, ROA1, ROD1, RPA12, RPA135,
RPA190, RPA34, RPB11, RPB8, RPC10, RPC11, RPC19, RPC31, RPC40, RPC53, RPF1, RPF2, RPG1A, RPL10, RPL10A, RPL11, RPL12, RPL13, RPL14, RPL15A, RPL16A, RPL17B, RPL18, RPL19A, RPL2,
RPL20B, RPL21A, RPL23A, RPL24A, RPL25, RPL27A, RPL28, RPL29, RPL3, RPL30, RPL32, RPL35, RPL37B, RPL38, RPL39, RPL42, RPL43A, RPL4B, RPL5, RPL6, RPL7, RPL82, RPL8B, RPL9B, RPN4,
RPO26, RPO41, RPP0, RPP1, RPP1A, RPP1B, RPP2A, RPP2B, RPR2, RPS1, RPS12, RPS13, RPS14B, RPS15, RPS16A, RPS17B, RPS18, RPS19A, RPS20, RPS21, RPS21B, RPS22A, RPS23A, RPS24, RPS25B,
RPS26A, RPS27, RPS28B, RPS3, RPS30, RPS42, RPS4A, RPS5, RPS7A, RPS8A, RPS9B, RRN11, RRN3, RRNS, RRP15, RRP42, RRP6, RRP8, RRP9, RRS1, RSM22, RTA2, RTA3, RTG3, RVB2,
SAL6, SAM2, SAM35, SAM4, SAM50, SAP1, SAP10, SAP2, SAP30, SAP4, SAP6, SAP7, SAP98, SAP99, SAS10, SAS3, SCH9, SCP1, SCR1, SCW11, SCW4, SDA1, SDC1, SDH4, SEC14,
SEF1, SEH1, SEN15, SEN2, SEO1, SER1, SER33, SES1, SET2, SET3, SET6, SFL1, SFP1, SGD1, SHA3, SIK1, SIM1, SIR2, SIT1, SKI8, SKN1, SKN2, SKN7, SLF1, SLN1,
SLU7, SLY41, SMC4, SMD2, SMD3, SMM1, SMP3, SMX4, SNG3, SNM1, SNQ2, SNU114, SOF1, SOK1, SPB1, SPB4, SPC34, SPE1, SPE2, SPE3, SPO1, SPO11, SPO75, SPR28, SPS20,
SPT3, SPT6, SRP40, SRR1, SSB1, SSF1, SSK1, SSR1, SST2, SSU1, SSU72, SSU81, SSZ1, STE23, STE50, STP1, STR2, SUA71, SUI1, SUI2, SUI3, SUL2, SUN41, SUP35, SUR2,
SUV3, SVF1, SWD1, SWD3, SWI1, SWI4, SYG1, TAC1, TAF19, TAZ1, TBF1, TBP1, TEC1, TEF1, TEF2, TEL1, TEN1, TES1, TFB3, THG1, THI4, THR1, THR4, THS1, TIF,
TIF11, TIF3, TIF34, TIF35, TIF5, TIM12, TIM54, TLO1, TLO10, TLO11, TLO13, TLO16, TLO4, TLO5, TLO7, TLO8, TLO9, TMA19, TNA1, TOK1, TOM22, TOP1, TOP2, TOS1, TPK1,
TPO2, TPO4, TPO5, TPT1, TRK1, TRM1, TRM12, TRM2, TRM9, TRP1, TRP2, TRP3, TRP4, TRP5, TRX2, TRY2, TRY3, TRY6, TSM1, TSR1, TSR2, TYE7, TYS1, UAP1, UBA4,
UBI3, UBI4, UCF1, UGA4, UGA6, ULP1, ULP2, ULP3, UME1, UME7, URA2, URA4, URA5, URA7, URK1, UTP13, UTP15, UTP18, UTP20, UTP21, UTP22, UTP4, UTP5, UTP8, UTP9,
VAS1, VID21, VMA10, VPS20, VPS21, VPS22, VRG4, WAR1, WH11, WRS1, WSC1, WSC2, WSC4, XOG1, XUT1, YAH1, YBN5, YBP1, YHB4, YHB5, YHM1, YIM1, YMC1, YOR1, YOX1,
YST1, YTM1, YVH1, YWP1, ZCF1, ZCF14, ZCF17, ZCF19, ZCF2, ZCF20, ZCF21, ZCF22, ZCF26, ZCF29, ZCF30, ZCF35, ZCF4, ZCF5, ZPR1, ZRT101, ZUO1, tE(UUC)7, tF(GAA)1, tK(UUU)3, tP(UGG)3,
tR(CCG)1, tR(UCU)1, tS(GCU)1, tS(GCU)2

RNA-seq analysis - WT vs TF Deletion (indirect evidence; PMID 40846842). Strain SC5314. Condition: Grown overnight in YPD (2% peptone, 1% yeast extract, 2% glucose) at 30 °C, washed, resuspended at OD600 0.2 in YNB + 1% CAA (1.7% yeast nitrogen base without amino acids, 0.5% ammonium sulfate, 1% Casamino Acids) at 30 °C, pH 4.5, with agitation on a rotary shaker and cultured to log phase. Transcription factor gene deletion. Genes positively regulated (2384):
AAT1, AAT21, AAT22, ABG1, ABP1, ABP2, ACB1, ACC1, ACE2, ACF2, ACH1, ACO1, ACP12, ACS2, ACT1, ADE12, ADE13, ADE17, ADE2, ADH1, ADH3, ADH5, ADO1, ADP1, ADR1,
AFG1, AFG3, AFT2, AGE1, AGE2, AGE3, AGM1, AGO1, AHA1, AHP2, AIP2, AKL1, AKR1, ALD5, ALD6, ALG1, ALG5, ALG6, ALG7, ALG8, ALG9, ALI1, ALO1, ALP1, ALS3,
ALT1, AMS1, ANT1, AOX1, APE2, APG7, APL2, APL4, APL5, APM4, APN1, ARA1, ARC15, ARC18, ARC19, ARC35, ARC40, ARF1, ARF2, ARF3, ARG83, ARH2, ARL1, ARL3, ARO10,
ARO7, ARO80, ARP2, ARP3, ARP8, ASE1, ASG7, ASK1, ASR1, ASR3, ATC1, ATG15, ATO5, ATO9, ATP1, ATP14, ATP2, ATP3, ATP4, ATP5, ATX1, AVT7, AXL2, AYR1, AYR2,
BBC1, BCY1, BEM1, BEM2, BEM3, BET2, BFR1, BGL22, BIG1, BLM3, BMH1, BMT5, BMT7, BMT8, BMT9, BNA4, BNI1, BNI4, BNR1, BPH1, BRO1, BUB1, BUB3, BUD14, BUD2,
BUD6, BUD7, BZZ1, C1_00190C_A, C1_00210C_A, C1_00310W_A, C1_00320W_A, C1_00330C_A, C1_00410C_A, C1_00420W_A, ATG18, C1_00460W_A, C1_00530C_A, C1_00570C_A, C1_00580W_A, C1_00660C_A, C1_00790W_A, C1_00830W_A, C1_00860W_A, C1_00880W_A, GEM1, C1_00920W_A, C1_01010W_A, C1_01040W_A, TSC13,
C1_01080W_A, GAC1, C1_01190C_A, C1_01220C_A, C1_01250W_A, C1_01290C_A, C1_01300W_A, C1_01340C_A, C1_01490W_A, C1_01540W_A, C1_01590C_A, C1_01620C_A, C1_01630W_A, C1_01680C_A, C1_01710W_A, C1_01840C_A, C1_01890C_A, C1_01930W_A, C1_01940C_A, C1_02000W_A, C1_02040C_A, C1_02060W_A, C1_02100W_A, ATG5, C1_02240W_A,
C1_02270C_A, C1_02290C_A, C1_02320C_A, C1_02380C_A, C1_02390W_A, C1_02410C_A, C1_02440C_A, C1_02490C_A, C1_02500W_A, C1_02510W_A, C1_02650W_A, MNN44, PMP5, C1_02720W_A, C1_02730W_A, C1_02740C_A, C1_02760W_A, C1_02780W_A, C1_02800W_A, C1_02830W_A, C1_02890C_A, ATG17, C1_02940C_A, TCB3, C1_03120W_A,
C1_03140W_A, C1_03150C_A, C1_03170C_A, C1_03180W_A, C1_03270W_A, C1_03280W_A, C1_03330C_A, C1_03360W_A, C1_03430W_A, SIP3, C1_03490W_A, C1_03510C_A, C1_03540C_A, C1_03600W_A, C1_03690W_A, C1_03720C_A, NUE2, C1_03940W_A, C1_03960C_A, C1_03990W_A, C1_04030W_A, BST1, C1_04200C_A, C1_04220C_A, RPN13,
C1_04340C_A, C1_04360C_A, C1_04370C_A, C1_04430C_A, C1_04440W_A, C1_04490W_A, C1_04560W_A, C1_04590W_A, C1_04600C_A, C1_04620W_A, NEO1, C1_04640W_A, C1_04700C_A, C1_04780C_A, C1_04860W_A, C1_04960C_A, C1_04970W_A, C1_04980C_A, C1_05100W_A, C1_05160C_A, C1_05200C_A, C1_05250W_A, C1_05320C_A, C1_05370C_A, C1_05440C_A,
C1_05450W_A, C1_05490C_A, C1_05740C_A, C1_05900W_A, C1_05920W_A, C1_05980W_A, C1_06120C_A, C1_06190C_A, C1_06200W_A, C1_06250W_A, C1_06270W_A, C1_06390W_A, C1_06410W_A, C1_06420C_A, C1_06480C_A, C1_06500W_A, C1_06560W_A, C1_06590C_A, C1_06600W_A, C1_06630W_A, C1_06670W_A, C1_06700W_A, C1_06720C_A, C1_06920C_A, C1_06970C_A,
C1_06980C_A, C1_07040C_A, RTT102, C1_07100C_A, C1_07160C_A, C1_07210C_A, C1_07220W_A, C1_07360W_A, C1_07390W_A, C1_07400C_A, C1_07440W_A, C1_07470C_A, C1_07590C_A, C1_07630W_A, C1_07650W_A, C1_07780W_A, C1_07820W_A, ECO1, C1_07840W_A, C1_07850C_A, C1_07860W_A, C1_07980C_A, C1_07990C_A, NUO4, C1_08140W_A,
OSH2, C1_08340C_A, C1_08350C_A, YPK1, C1_08610C_A, C1_08680C_A, C1_08690W_A, C1_08730W_A, C1_08770W_A, C1_08800W_A, C1_08930C_A, C1_09000W_A, C1_09020W_A, C1_09060C_A, C1_09070W_A, C1_09210C_A, C1_09220W_A, C1_09240C_A, C1_09340C_A, EFR3, C1_09440W_A, C1_09520C_A, C1_09650W_A, RFA3, C1_09770W_A,
C1_09780C_A, CUB1, C1_09940W_A, C1_09950C_A, C1_09980C_A, C1_10090C_A, C1_10140C_A, C1_10230C_A, C1_10240C_A, C1_10280C_A, C1_10310W_A, C1_10320W_A, C1_10360C_A, C1_10410W_A, GPC1, C1_10470W_A, C1_10500W_A, C1_10510W_A, C1_10520W_A, C1_10560C_A, C1_10630C_A, TCB1, C1_10730W_A, C1_10810W_A, C1_10820C_A,
C1_10890C_A, C1_11010C_A, C1_11120C_A, C1_11140W_A, C1_11150W_A, C1_11200W_A, C1_11250W_A, C1_11270W_A, C1_11280W_A, C1_11320C_A, C1_11530C_A, C1_11580W_A, C1_11600W_A, C1_11610C_A, C1_11620W_A, C1_11670W_A, YSF3, C1_11720W_A, C1_11730W_A, C1_11760C_A, C1_11850W_A, C1_11860W_A, C1_11890W_A, C1_11920W_A, C1_11930W_A,
C1_11940C_A, C1_11950W_A, C1_11960C_A, C1_12070C_A, POM1, C1_12150C_A, C1_12180C_A, C1_12240C_A, C1_12250C_A, C1_12400C_A, C1_12430W_A, C1_12470W_A, C1_12530C_A, C1_12580W_A, C1_12700W_A, C1_12710C_A, C1_12740W_A, RIB7, C1_12830C_A, C1_12840W_A, C1_12860C_A, C1_12870C_A, C1_12880C_A, C1_12900W_A, C1_13060C_A,
C1_13130C_A, C1_13180W_A, C1_13190W_A, C1_13260W_A, C1_13270W_A, C1_13430C_A, C1_13500C_A, C1_13590W_A, C1_13600W_A, C1_13650C_A, C1_13690C_A, C1_13770C_A, SMF13, ZMS1, APL1, C1_14060W_A, C1_14090W_A, C1_14170W_A, C1_14190C_A, C1_14200W_A, RSC8, C1_14250C_A, C1_14350W_A, C1_14430C_A, RPN11,
C1_14500C_A, C2_00060C_A, C2_00190C_A, C2_00290W_A, C2_00360C_A, C2_00400C_A, C2_00420W_A, C2_00490W_A, C2_00510W_A, C2_00590W_A, C2_00700W_A, C2_00730C_A, C2_00740C_A, C2_00750W_A, C2_00760C_A, C2_00770W_A, C2_00880W_A, C2_00940W_A, VPS54, C2_01190C_A, C2_01230W_A, C2_01250W_A, C2_01260W_A, RPN9, C2_01340W_A,
ENT2, C2_01420C_A, C2_01440C_A, C2_01530C_A, C2_01680C_A, C2_01690W_A, C2_01760C_A, C2_01860C_A, C2_01870C_A, C2_01920C_A, C2_01930C_A, C2_02000W_A, C2_02020W_A, C2_02040W_A, C2_02050C_A, C2_02090W_A, C2_02190C_A, C2_02280W_A, C2_02300W_A, C2_02310W_A, C2_02330W_A, C2_02390W_A, C2_02410W_A, VAM6, C2_02500W_A,
C2_02520W_A, C2_02550C_A, C2_02650C_A, C2_02670C_A, ECS3, C2_02870W_A, C2_03020C_A, C2_03110W_A, C2_03140C_A, C2_03150C_A, C2_03260W_A, C2_03290W_A, C2_03340W_A, C2_03450W_A, C2_03460C_A, C2_03490C_A, C2_03530W_A, C2_03760C_A, C2_03780C_A, C2_03800C_A, C2_03900C_A, C2_03910C_A, C2_03950W_A, C2_03970W_A, C2_04000C_A,
C2_04090W_A, C2_04100W_A, C2_04110W_A, C2_04160W_A, C2_04170C_A, C2_04180C_A, RIM111, C2_04300C_A, C2_04320W_A, C2_04330C_A, C2_04340C_A, CWR1, C2_04380C_A, C2_04410W_A, C2_04480W_A, C2_04490W_A, C2_04500W_A, C2_04620W_A, C2_04670W_A, C2_04740C_A, C2_04750W_A, C2_04790C_A, C2_04850C_A, C2_04870C_A, C2_05060C_A,
C2_05130W_A, C2_05290C_A, C2_05350C_A, C2_05400W_A, ECS2, C2_05560W_A, C2_05590C_A, OSH4, C2_05760C_A, C2_05800C_A, C2_05850C_A, C2_05880W_A, C2_05990C_A, C2_06030W_A, C2_06320W_A, C2_06440C_A, C2_06490W_A, C2_06510W_A, CIS302, C2_06570C_A, SKY2, C2_06620W_A, C2_06710W_A, C2_06740W_A, C2_06770W_A,
C2_06780C_A, C2_06890C_A, C2_06950C_A, C2_06990W_A, C2_07010W_A, C2_07030C_A, ZTA1, C2_07140W_A, C2_07180W_A, C2_07200W_A, C2_07220W_A, C2_07390C_A, C2_07430C_A, C2_07550W_A, C2_07610C_A, C2_07630C_A, C2_07640W_A, C2_07650C_A, C2_07710W_A, C2_07720C_A, C2_07770C_A, C2_07810W_A, C2_08020C_A, C2_08030W_A, C2_08100W_A,
C2_08160C_A, C2_08170W_A, YCK22, C2_08390W_A, C2_08400C_A, C2_08420W_A, C2_08450W_A, C2_08510W_A, C2_08540C_A, C2_08620W_A, C2_08650W_A, C2_08660C_A, C2_08690C_A, C2_08850C_A, C2_08910C_A, C2_08920W_A, RPN12, C2_08950W_A, C2_08960C_A, C2_09030W_A, C2_09040W_A, C2_09050C_A, C2_09070C_A, C2_09240C_A, C2_09250W_A,
C2_09280C_A, C2_09420W_A, C2_09480W_A, C2_09510C_A, C2_09560C_A, C2_09590C_A, C2_09610W_A, C2_09620W_A, C2_09670C_A, C2_09690C_A, C2_09710C_A, C2_09780C_A, COE1, C2_09810C_A, C2_09820W_A, C2_09910C_A, C2_09930W_A, C2_09960W_A, C2_09980W_A, C2_10000C_A, C2_10010C_A, C2_10050W_A, C2_10060C_A, C2_10070W_A, C2_10130W_A,
C2_10170C_A, C2_10200W_A, C2_10670W_A, C2_10700C_A, C2_10720C_A, C2_10860C_A, C3_00130C_A, C3_00150W_A, C3_00170C_A, C3_00230C_A, C3_00400C_A, C3_00450C_A, C3_00520W_A, C3_00610W_A, C3_00620C_A, C3_00630W_A, C3_00680C_A, C3_00730W_A, C3_00790W_A, EIS1, C3_00890C_A, C3_00940W_A, NDU1, C3_01020W_A, C3_01050C_A,
C3_01060W_A, C3_01070C_A, C3_01090W_A, C3_01130C_A, C3_01140W_A, C3_01170W_A, C3_01210C_A, C3_01420C_A, C3_01510W_A, C3_01570W_A, C3_01590W_A, C3_01610W_A, C3_01680C_A, C3_01690W_A, C3_01720C_A, C3_01800C_A, C3_01820W_A, PMP3, C3_01950C_A, C3_01970C_A, C3_02030W_A, C3_02090C_A, C3_02120W_A, C3_02140C_A, PSP2,
C3_02190C_A, C3_02210C_A, C3_02270W_A, C3_02290W_A, C3_02410C_A, YSY6, C3_02570W_A, C3_02580C_A, C3_02620C_A, C3_02710W_A, C3_02720W_A, C3_02770C_A, C3_02790W_A, NSG2, C3_02880W_A, C3_02920W_A, C3_03020W_A, C3_03080W_A, C3_03150W_A, C3_03190C_A, C3_03230C_A, DNF1, C3_03270W_A, C3_03340C_A, C3_03380W_A,
C3_03410C_A, C3_03430C_A, C3_03440C_A, C3_03470W_A, C3_03510C_A, C3_03530W_A, PHB12, C3_03680W_A, C3_03760W_A, C3_03770C_A, C3_03780W_A, QCR6, C3_04130W_A, C3_04260W_A, C3_04330C_A, C3_04360W_A, C3_04410C_A, C3_04420W_A, C3_04460W_A, C3_04540C_A, C3_04620C_A, C3_04630W_A, C3_04650W_A, C3_04690C_A, C3_04720C_A,
C3_04740C_A, C3_04780C_A, C3_04790W_A, C3_04800C_A, C3_04840C_A, C3_04920C_A, NUS1, C3_04970C_A, C3_05010C_A, C3_05020W_A, C3_05080W_A, C3_05090C_A, C3_05110W_A, C3_05120C_A, C3_05250C_A, C3_05300C_A, C3_05360C_A, C3_05410W_A, RTK1, C3_05430W_A, C3_05450C_A, C3_05510W_A, C3_05550C_A, C3_05680W_A, C3_05760W_A,
C3_05850W_A, C3_05880C_A, HAL3, C3_05990C_A, C3_06050C_A, C3_06290W_A, C3_06400C_A, C3_06410C_A, C3_06490W_A, C3_06540C_A, C3_06550C_A, C3_06560W_A, C3_06610W_A, C3_06630W_A, C3_06640W_A, C3_06660C_A, C3_06670C_A, C3_06680C_A, C3_06690C_A, C3_06710W_A, C3_06750W_A, C3_06810W_A, TAF12, C3_06860C_A, C3_06990W_A,
C3_07030C_A, C3_07120W_A, DRS2, C3_07330W_A, C3_07350W_A, C3_07380W_A, C3_07450C_A, C3_07460W_A, EVP1, C3_07490W_A, HIR3, C3_07770C_A, C3_07840C_A, C3_07850W_A, C3_07940W_A, VMA6, C4_00050W_A, C4_00070C_A, C4_00190W_A, C4_00250W_A, C4_00260W_A, C4_00320C_A, C4_00410W_A, C4_00420C_A, C4_00500W_A,
MMM1, C4_00590C_A, C4_00710W_A, YPP1, C4_00800W_A, C4_00820W_A, C4_00840W_A, C4_00860C_A, C4_00950C_A, C4_01020C_A, C4_01140C_A, C4_01220C_A, C4_01240C_A, C4_01290W_A, C4_01300W_A, C4_01420W_A, C4_01460C_A, C4_01510W_A, C4_01710C_A, C4_01720C_A, C4_01760W_A, ATG11, C4_01800W_A, C4_01860C_A, C4_01950W_A,
C4_01960C_A, C4_01970W_A, C4_01990W_A, C4_02040W_A, GPI14, C4_02160C_A, C4_02330C_A, C4_02420C_A, C4_02460W_A, PRE7, C4_02510W_A, C4_02520C_A, C4_02570C_A, CAC1, C4_02620C_A, C4_02670W_A, C4_02690W_A, C4_02700W_A, C4_02770C_A, C4_02780W_A, C4_02860W_A, C4_02920W_A, C4_02930W_A, C4_02950C_A, C4_02960W_A,
MGM1, C4_03080W_A, C4_03090W_A, DNF3, C4_03130W_A, C4_03200C_A, C4_03290W_A, C4_03320W_A, CPD2, C4_03370C_A, C4_03400W_A, C4_03460C_A, C4_03500C_A, C4_03600C_A, C4_03690C_A, C4_03700W_A, C4_03770W_A, C4_03780C_A, C4_03810W_A, C4_03860C_A, C4_03870C_A, C4_03880W_A, C4_03920W_A, C4_03990C_A, C4_04010W_A,
C4_04020C_A, C4_04090C_A, C4_04120C_A, C4_04130W_A, C4_04180C_A, C4_04250W_A, C4_04280C_A, C4_04330C_A, C4_04380C_A, C4_04440W_A, OMA1, C4_04600C_A, C4_04660C_A, C4_04720W_A, C4_04750W_A, C4_04760C_A, C4_04800W_A, C4_04870C_A, C4_04970C_A, C4_04980W_A, PIS1, C4_05250W_A, C4_05380C_A, C4_05390W_A, C4_05590W_A,
SEG1, C4_05790W_A, C4_05820W_A, C4_05850C_A, C4_05890W_A, REV1, NUM11, C4_06140C_A, C4_06230C_A, C4_06240W_A, C4_06440C_A, C4_06520W_A, C4_06650W_A, C4_06690C_A, C4_06730C_A, C4_06740C_A, C4_06770W_A, C4_06810C_A, C4_06860C_A, C4_07040W_A, C4_07200C_A, C4_07210W_A, C4_07220C_A, C5_00100C_A, C5_00330C_A,
C5_00390C_A, C5_00510W_A, C5_00530W_A, C5_00550C_A, UBC13, C5_00580W_A, C5_00750C_A, C5_00760W_A, C5_01230C_A, C5_01350W_A, C5_01410C_A, C5_01440C_A, C5_01490C_A, C5_01530C_A, C5_01590W_A, C5_01880C_A, C5_02190C_A, PRE4, SRG1, C5_02390C_A, C5_02520W_A, C5_02560C_A, C5_02680W_A, C5_02690W_A, C5_02800C_A,
C5_02830W_A, SPT8, C5_02920W_A, C5_03120W_A, C5_03140C_A, C5_03150W_A, C5_03170C_A, C5_03210C_A, C5_03430W_A, C5_03490C_A, C5_03570W_A, C5_03770C_A, C5_03870C_A, C5_03960W_A, C5_03980W_A, C5_04140W_A, C5_04180W_A, C5_04380C_A, C5_04410C_A, C5_04420W_A, C5_04470C_A, C5_04550W_A, C5_04690C_A, C5_04720C_A, C5_04870W_A,
C5_04920C_A, C5_05020C_A, C5_05040W_A, C5_05210W_A, C6_00180C_A, C6_00210W_A, C6_00240C_A, C6_00270W_A, C6_00310W_A, C6_00700C_A, C6_00710W_A, C6_00760W_A, C6_00770C_A, C6_00800C_A, C6_00810C_A, AIP5, C6_00920W_A, C6_00930C_A, C6_01370W_A, C6_01470W_A, C6_01490C_A, C6_01620W_A, C6_01780C_A, C6_01940W_A, C6_01960W_A,
C6_02020C_A, C6_02030C_A, C6_02140W_A, C6_02160W_A, C6_02190C_A, C6_02200C_A, C6_02310W_A, C6_02530C_A, C6_02620C_A, C6_02720C_A, C6_02790C_A, C6_02930W_A, C6_03040C_A, C6_03050C_A, C6_03070C_A, C6_03090W_A, C6_03240W_A, C6_03260W_A, C6_03300C_A, C6_03470W_A, C6_03520C_A, C6_03740W_A, C6_03780C_A, C6_03960W_A, C6_04110W_A,
C6_04410C_A, C6_04470C_A, C7_00010C_A, C7_00060C_A, C7_00120W_A, C7_00190W_A, C7_00230W_A, C7_00260C_A, C7_00300W_A, C7_00310C_A, C7_00340C_A, C7_00350C_A, C7_00380W_A, C7_00410C_A, C7_00420C_A, C7_00430W_A, C7_00580C_A, C7_00590W_A, C7_00610C_A, C7_00630C_A, INP52, C7_00760C_A, C7_00790W_A, C7_00830C_A, GDA100,
C7_00880C_A, C7_00910C_A, C7_00920C_A, KEX1, C7_01040C_A, MSC3, C7_01160C_A, C7_01230C_A, C7_01320W_A, C7_01380W_A, C7_01480W_A, C7_01500W_A, C7_01510W_A, COE2, C7_01600W_A, C7_01610W_A, C7_01700W_A, C7_01710W_A, C7_01720W_A, C7_01740C_A, MCP1, C7_01930C_A, C7_01960W_A, C7_02170C_A, C7_02220C_A,
C7_02260W_A, C7_02280W_A, C7_02290W_A, C7_02310C_A, C7_02370W_A, C7_02420C_A, C7_02430C_A, C7_02450W_A, C7_02470C_A, C7_02480W_A, C7_02530C_A, C7_02630W_A, C7_02670W_A, C7_02850W_A, DOA10, C7_02920W_A, SAP190, C7_03030W_A, C7_03040W_A, C7_03050W_A, C7_03150W_A, C7_03160W_A, C7_03240W_A, C7_03280C_A, C7_03350C_A,
C7_03370C_A, C7_03380W_A, C7_03410C_A, C7_03480W_A, C7_03640C_A, C7_03650W_A, C7_03780C_A, C7_03820C_A, C7_03830C_A, C7_03860W_A, C7_03890C_A, C7_03970C_A, C7_03980W_A, C7_04000W_A, SSQ1, C7_04060W_A, ENV7, C7_04120W_A, C7_04170W_A, C7_04210C_A, C7_04240C_A, C7_04260W_A, C7_04280C_A, C7_04310C_A, CAF16,
CAK1, CAN2, CAP4, CAR1, CAR2, CAS1, CAS4, CAT1, CAT2, CBK1, CBP1, CBR1, CCE1, CCH1, CCP1, CCS1, CCT2, CCT3, CCT5, CCT6, CDC10, CDC11, CDC12, CDC13, CDC15,
CDC20, CDC21, CDC23, CDC24, CDC27, CDC28, CDC3, CDC37, CDC4, CDC48, CDC5, CDC53, CDC55, CDC68, CDC7, CDC73, CDR11, CDR4, CEK1, CEK2, CEX1, CFL11, CHA1, CHC1, CHL4,
CHO1, CHO2, CHS1, CHS2, CHS4, CHS5, CHS6, CHS8, CHT2, CHT4, CIP1, CIS2, CIT1, CLA4, CLB2, CLC1, CMD1, CMK2, CMP1, COF1, COG4, COQ4, COQ5, COQ6, COX11,
COX13, COX15, COX17, COX19, COX4, COX5, COX6, COX8, COX9, CPH1, CPR6, CRC1, CRD2, CRG1, CRM1, CRN1, CRP1, CR_00060C_A, CR_00090C_A, CR_00110W_A, CR_00130C_A, CR_00220W_A, CR_00310C_A, CR_00350W_A, CR_00370W_A,
CR_00420W_A, CR_00470W_A, CR_00490W_A, CR_00530W_A, CR_00570W_A, CR_00600C_A, CR_00690C_A, CR_00750C_A, CR_00870C_A, CR_00880W_A, CR_00910W_A, CAB3, CR_00990W_A, CR_01020C_A, CR_01080W_A, CR_01090W_A, CR_01100C_A, TAF10, CR_01170W_A, CR_01180W_A, CR_01220W_A, CR_01300W_A, CR_01320C_A, CR_01370C_A, GPI15,
CR_01720W_A, CR_01770C_A, CR_01820W_A, FRK1, CR_02260C_A, CR_02270C_A, CR_02300C_A, CR_02380C_A, CR_02390W_A, CR_02410W_A, CR_02510W_A, CR_02690W_A, CR_02800C_A, CR_02880W_A, MRP21, CR_03000C_A, CR_03020C_A, CR_03110W_A, CR_03120W_A, CR_03130W_A, CR_03220C_A, CR_03250C_A, CR_03260W_A, CR_03330W_A, CR_03400W_A,
CR_03460W_A, CR_03510W_A, CR_03520C_A, CR_03530W_A, CR_03600C_A, CR_03620C_A, CR_03640C_A, CR_03690W_A, CR_03730C_A, CR_03860C_A, CR_03870W_A, SEC63, CR_04120C_A, CR_04140W_A, ARP5, CR_04280C_A, CR_04350C_A, CR_04390C_A, CR_04460C_A, CR_04490C_A, CR_04650W_A, CR_04680C_A, INO80, CR_04760C_A, CR_04770C_A,
CR_04830C_A, CR_04850C_A, CR_04860C_A, CR_04870C_A, CR_04880W_A, CR_04970C_A, CR_05010W_A, CR_05030W_A, SAP155, CR_05130C_A, CR_05200C_A, CR_05310W_A, CR_05360C_A, CR_05440W_A, CR_05450C_A, CR_05460W_A, CR_05480W_A, CR_05500C_A, CR_05540C_A, CR_05680C_A, MDM36, CR_05760C_A, CR_05860W_A, CR_05970C_A, CR_05980W_A,
CR_06010W_A, CR_06070W_A, CR_06090W_A, CR_06100C_A, CR_06170W_A, CR_06290C_A, CR_06430W_A, HRD1, CR_06530W_A, YBH3, CR_06620W_A, ICE2, CR_06690C_A, CR_06780W_A, CR_06870C_A, CR_06930W_A, CR_07110C_A, CR_07120C_A, CR_07170W_A, CR_07190W_A, CR_07220C_A, CR_07250C_A, CR_07350W_A, CR_07460C_A, CR_07470W_A,
CR_07570W_A, CR_07680C_A, CR_07700W_A, CR_07780W_A, CR_07910C_A, CR_07920W_A, CR_08040W_A, CR_08050C_A, CR_08130W_A, CR_08260C_A, CR_08270W_A, CR_08290W_A, CR_08300C_A, CR_08350W_A, CR_08420W_A, CR_08430W_A, CR_08550W_A, CR_08610W_A, CR_08640C_A, CR_08650C_A, CR_08710W_A, CR_08920W_A, CR_08980C_A, SLP3, CR_09040W_A,
CR_09050C_A, CR_09060W_A, CR_09070C_A, CR_09090C_A, CR_09150W_A, CR_09190C_A, CR_09230C_A, CR_09240C_A, CR_09330C_A, UBC7, CR_09410W_A, CR_09440C_A, CR_09490W_A, CR_09500C_A, STU2, CR_09560C_A, CR_09570W_A, CR_09580C_A, CR_09590W_A, CR_09620C_A, CR_09670C_A, CR_09700W_A, CR_09750C_A, CR_09840C_A, GNP2,
CR_09930W_A, CR_09990W_A, CR_10020C_A, CR_10130W_A, CR_10140W_A, CR_10170C_A, CR_10190C_A, CR_10230W_A, CR_10290C_A, CR_10420W_A, CR_10510W_A, CR_10530W_A, VPS3, CR_10600C_A, CR_10610C_A, CR_10770W_A, CR_10800C_A, CSA1, CSH3, CSM3, CSO99, CSP37, CTA3, CTA8, CTA9,
CTF1, CTM1, CTN3, CTR2, CUE5, CUP1, CWH41, CWH43, CYC1, CYK3, CYP1, CYP5, CYR1, CYT1, DAD2, DAK2, DAO1, DAP1, DBF2, DCG1, DCK1, DCK2, DCP2, DDR48, DFG10,
DFG16, DFI1, DHH1, DIP5, DIT1, DNM1, DOA1, DOA4, DOS2, DOT1, DPB2, DPB4, DPM1, DPP1, DPP2, DPP3, DSL1, DTD2, DUG3, DUT1, DYN1, EBP1, ECE1, ECI1, ECM14,
ECM21, ECM25, ECM29, ECM33, ECM4, ECM7, EGD1, EGD2, EHD3, EMP24, EMP46, END3, ENO1, ENT3, ERG10, ERG20, ERG251, ERG26, ERG28, ERG4, ERG7, ERG8, ERP5, ERV1, ERV25,
ERV29, ERV46, ESC4, ESP1, ETR1, EXG2, EXO70, EXO84, FAA2-1, FAA2-3, FAA21, FAA4, FAB1, FAD1, FAR1, FAS2, FAV1, FBA1, FBP1, FCR1, FDH1, FDH3, FESUR1, FGR15, FGR3,
FGR32, FGR34, FGR38, FGR44, FGR46, FGR51, FKH2, FLC2, FMA1, FMO2, FMP27, FOX2, FOX3, FRE30, FRE7, FRP1, FRP2, FTH1, FUM11, FUM12, FUS1, FZO1, GAD1, GAL10, GAP1,
GAP2, GAP6, GBP2, GCF1, GCN2, GCV1, GCV2, GCV3, GCY1, GDB1, GDH2, GDI1, GEA2, GEF2, GFA1, GGA2, GIG1, GIM5, GIN1, GIN4, GIT1, GIT2, GIT3, GLC3, GLC7,
GLG2, GLK1, GLK4, GLO1, GLO3, GLT1, GLX3, GLY1, GNA1, GND1, GNP1, GNP3, GOR1, GPA2, GPH1, GPI19, GPI7, GPI8, GPM1, GPM2, GPR1, GPX3, GRE2, GRE3, GRP2,
GSG1, GSY1, GTT11, GUP1, GUT1, GVP36, GWT1, GYP1, GYP2, GYP7, HAC1, HAP41, HAP42, HAT1, HCH1, HEM13, HEM15, HEM4, HEX3, HGC1, HGT1, HGT13, HGT16, HGT17, HGT18,
HGT19, HGT20, HGT3, HGT4, HGT5, HIP1, HIR1, HMG1, HMO1, HMS1, HMX1, HNT1, HOF1, HOG1, HOL4, HOS1, HOS3, HPD1, HRK1, HRQ2, HRT1, HRT2, HSE1, HSK3, HSM3,
HSP104, HSP21, HSP30, HSP31, HSP60, HSP70, HSP78, HSP90, HST2, HST7, HWP1, HYM1, HYR1, HYU1, IAH1, ICL1, IDP2, IFA21, IFD3, IFE2, IFF4, IFK2, IFM1, IFR2, IFU5,
IHD1, IHD2, IML2, INN1, INO1, INO2, INO4, IPK2, IPL1, IPP1, IQG1, IRE1, IRO1, ISA1, ISN1, IST2, ITR1, ITS1, ITS2, JAB1, JEM1, JEN2, KAR2, KEL1, KEM1,
KEX2, KGD1, KGD2, KIC1, KIN2, KIN3, KIP2, KIP3, KIS1, KIS2, KOG1, KSP1, LAB5, LAP41, LCB2, LCB4, LDG3, LEM3, LEU1, LEU5, LHS1, LIG4, LMO1, LPD1, LPI9,
LPT1, LRO1, LSC1, LSC2, LSP1, LTE1, LYS142, LYS144, LYS5, MAF1, MAL2, MAL31, MAS1, MBP1, MCA1, MCM1, MCM6, MDG1, MDH1, MDH1-1, MDH1-3, MDJ1, MDL1, MDM34, MED11,
MED15, MED16, MED4, MED9, MEP2, MET13, MET15, MET3, MET6, MFALPHA, MGE1, MHP1, MIA40, MIR1, MIS11, MKC1, MKK2, MLH1, MLP1, MLS1, MMD1, MMS21, MMS22, MNL1, MNN12,
MNN13, MNN21, MNN24, MNN9, MNS1, MNT1, MNT4, MOB2, MODF, MON2, MPH1, MPS1, MPT5, MRE11, MRF1, MRP7, MRP8, MRPL10, MRPL19, MRPL33, MRPL40, MRPL6, MRS7, MSB1, MSB2,
MSF1, MSH2, MSH6, MSI3, MSK1, MSM1, MSN5, MSO1, MSS11, MSS4, MSS51, MST1, MTLALPHA1, MTM1, MTS1, MTW1, MUC1, MUQ1, MVB12, MYO1, MYO2, MYO5, NAT2, NAT4, NCE102,
NCP1, NCR1, NDE1, NDH51, NGG1, NIF3, NIP100, NIT2, NMT1, NOT4, NPL4, NPR1, NPR2, NPT1, NRM1, NSP1, NUC2, NUO1, NUO2, OCA6, OCH1, OFI1, OFR1, OLE1, OPI3,
OPT4, OPT7, ORC1, ORC3, ORM1, OSH3, OSM1, OSM2, OST1, OXR1, OYE23, PAN1, PBS2, PCD1, PCK1, PCL7, PCT1, PDA1, PDB1, PDC12, PDI1, PDK2, PDR16, PDR6, PDS5,
PDX3, PEP1, PEP3, PEP7, PEP8, PET100, PEX1, PEX11, PEX12, PEX13, PEX14, PEX19, PEX2, PEX3, PEX5, PEX6, PEX7, PEX8, PFK26, PFY1, PGA1, PGA12, PGA23, PGA31, PGA37,
PGA4, PGA49, PGA53, PGA54, PGA63, PGA7, PGI1, PGK1, PGM2, PHB1, PHB2, PHHB, PHM5, PHM7, PHO114, PHO13, PHO15, PHO23, PHO4, PHO8, PHO81, PHO85, PHR1, PIKALPHA, PIL1,
PIM1, PIN3, PIN4, PKC1, PKH2, PKH3, PLB3, PLB5, PLC1, PLD1, PMC1, PMM1, PMS1, PMT1, PMT2, PMT4, PMT5, PMT6, PNP1, POB3, POL1, POL2, POL3, POL30, POR1,
POS5, POT1, POX1-3, PPE1, PPH21, PPH3, PPS1, PPT1, PR26, PRB1, PRC3, PRD1, PRE1, PRE10, PRE2, PRE3, PRE5, PRE6, PRE8, PRE9, PRI2, PRN4, PRO3, PRP13, PRR2,
PRS, PRX1, PSA2, PSD1, PSD2, PSF1, PSP1, PST1, PTC4, PTC5, PTC6, PTP2, PTR22, PUF3, PUP1, PUP2, PUP3, PUT1, PUT2, PXA1, PXA2, PXP2, RAC1, RAD1, RAD14,
RAD16, RAD2, RAD3, RAD50, RAD57, RAD6, RAD7, RAD9, RAM1, RAM2, RAP1, RAX1, RAX2, RBD1, RBK1, RBP1, RBR2, RBT1, RBT5, RCK2, RCT1, RDH54, RDI1, RDN18, RDN25,
RDN5, RDN58, REG1, REV3, RFA1, RFC1, RFC2, RFC5, RFX1, RFX2, RGA2, RGD1, RGD3, RGT1, RHD3, RHO1, RHO2, RIB1, RIB3, RIB5, RIC1, RIM1, RIM101, RIM11, RIM13,
RIM15, RIM20, RIP1, RNA1, RNY11, ROB1, ROM2, RPM2, RPN1, RPN10, RPN2, RPN3, RPN5, RPN6, RPN7, RPT1, RPT2, RPT4, RPT5, RPT6, RRD1, RSN1, RSR1, RTA4, RTS1,
RTT101, RTT109, RVS162, RVS167, SAC1, SAC6, SAH1, SAM37, SAM51, SAP5, SAP8, SAP9, SBA1, SBP1, SCL1, SCO1, SCS7, SCT1, SCT2, SDH1, SDH12, SDH2, SDS22, SDS24, SEC1,
SEC10, SEC12, SEC13, SEC15, SEC18, SEC2, SEC21, SEC22, SEC23, SEC24, SEC26, SEC27, SEC3, SEC4, SEC5, SEC61, SEC62, SEC65, SEC7, SEC8, SEC9, SEF2, SEN1, SEP7, SET1,
SFC1, SFH5, SFT2, SFU1, SGA1, SGS1, SGT1, SGT2, SHE3, SHE9, SHM2, SHP1, SHY1, SIP5, SIS1, SIT4, SIW14, SIZ1, SKI2, SKI3, SKP1, SLA1, SLA2, SLC1, KER1,
SLR1, SMC1, SMC3, SMC5, SMF12, SMF3, SMI1, SMI1B, SMP2, SMT3, SNF5, SNF7, SNG4, SNL1, SNO1, SNT1, SNZ1, SOD1, SOD2, SOD5, SOD6, SOH1, SOL3, SOU1, SOU2,
SPA2, SPC2, SPC3, SPF1, SPL1, SPO7, SPO72, SPT14, SPT7, SRB1, SRB8, SRB9, SRO77, SRP101, SRP54, SRT1, SRV2, SSA2, SSC1, SSD1, SSH1, SSN3, SSN6, SSN8, SSO2,
SSP96, SSY5, STB3, STB5, STE11, STE13, STE18, STE24, STE3, STE4, STF2, STI1, STP2, STT3, STT4, STV1, SUA72, SUC1, SWE1, SYN8, SYS3, TAF145, TAF60, TAL1, TAR1,
TCC1, TCO89, TCP1, TDH3, TEF4, TERT, TES15, TFA1, TFG1, TFP1, TFS1, TGL99, THI13, TIM13, TIM17, TIM21, TIM22, TIM44, TIM50, TIM9, TIP120, TIP20, TKL1, TLG2, TLO34,
TOM1, TOM70, TOR1, TOS4, TPD3, TPI1, TPK2, TPM2, TPO3, TPS1, TPS2, TPS3, TRP99, TRS20, TRS33, TRX1, TRY4, TRY5, TSA1, TSA1B, TSC11, TUB1, TUB2, TUF1, TUP1,
TUS1, UBA1, UBC4, UBC8, UBP13, UBP6, UBR1, UEC1, UGA1, UGA11, UGA2, UGA32, UGA33, UGP1, UME6, URA1, URA6, USO1, USO5, VAC7, VAC8, VAM3, VCX1, VID27, VMA11,
VMA13, VMA2, VMA22, VMA4, VMA5, VMA7, VMA8, VPH1, VPH2, VPS1, VPS11, VPS13, VPS16, VPS17, VPS24, VPS27, VPS28, VPS33, VPS34, VPS35, VPS36, VPS41, VPS51, VPS53, VPS8,
VRP1, VTC3, VTC4, VTI1, WAL1, WBP1, WOR1, WOR3, WOR4, XKS1, XYL2, YAE1, YAF9, YAK1, YBL053, YCF1, YCK2, YCP4, YDC1, YDJ1, YFH1, YHB1, YKE2, YKT6, YMC2,
YME1, YML6, YPD1, YPS7, YPT1, YPT31, YPT52, YPT7, YPT72, YSA1, YTA6, YTH1, YUH2, YVC1, ZCF10, ZCF13, ZCF15, ZCF16, ZCF23, ZCF24, ZCF27, ZCF3, ZCF31, ZCF32, ZCF38,
ZCF39, ZCF6, ZCF7, ZCF8, ZDS1, ZWF1, tE(UUC)1, tL(UAA)1, tR(UCU)4
